Olfr1333 (MGI:MGI:3031167)
Organism: Mus musculus
Type: Gene Ontology causal activity model

Annotated activities:
- Or10ak11 acts causally upstream of or within sensory perception of smell [PMID 14611657]
- Or10ak11 acts causally upstream of or within G protein-coupled receptor signaling pathway [PMID 14611657]
- Or10ak11 has olfactory receptor activity [PMID 14611657]
Other statements:
- Or10ak11 (located in membrane) [PMID 14611657]